UDP-α-D-glucuronate biosynthesis (from myo-inositol)

Organism: Arabidopsis thaliana
Source: AraCyc PMN 17

Identifier: PWY-4841
Pathway class: Cyclitol Degradation; UDP-sugar Biosynthesis
Linked pathways: UDP-α-D-glucuronate -> UDP-α-D-galacturonate biosynthesis I (from UDP-D-glucuronate) -> UDP-α-D-xylose biosynthesis
References: PMID 14976233, 15660207, 11554483, 5570433, 15134748, 19951951, 15326166

Summary:
Supporting evidence for this pathway in Arabidopsis thaliana col: This pathway is on the list of Accept-If-Predicted Pathways (AIPP) generated for the COMET project, which includes pathways that are present widely throughout the plant kingdom. The AIPP list contains pathways that are automatically accepted if they are predicted for any plant species database. However, AIPP pathways are not automatically imported into databases if they are not predicted by the Pathologic program. Summary from MetaCyc: General Background In plants, a large amount of the cell-wall biomass is derived from the precursor UDP-glucuronate (UDP-GlcA) through the complex interconversion of nucleotide sugars (for review see [PMID 15134748]). UDP-GlcA is converted to a number of other sugars including UDP-galacturonate, UDP-xylose and UDP-arabinose. UDP-GlcA is synthesized in plants via two independent routes. The more predominant route involves the direct oxidation of UDP-glucose by UDP-glucose dehydrogenase (see EC 1.1.1.22). A second pathway (this pathway) however has been described in plants and relies on the oxygenation of myo-inositol. Free myo-inositol is synthesized from glucose-6-phosphate, phytate or acquired from exogenous sources. Key Notes on the Enzymes: Within the inositol oxygenase pathway, myo-inositol is converted into free GlcA by myo-inositol oxygenase (MIOX, EC 1.13.99.1). This enzyme is a key committing step in the pathway as it catalyzes the thermodynamically irreversible oxygenative cleavage of myo-inositol to GlcA. The second step of the pathway involves the conversion of GlcA into GlcA 1-phosphate. This reaction is catalyzed by a glucuronokinase in the presence of ATP and Mg2+. This catalytic activity has been reported in several plants (for example, Zea mays, Nicotiana tabacum, and Glycine max ). It was first characterized in more detail only in Vigna radiata and Lilium longifolium [PMID 192151, 13661996], but work on the latter enzyme eventually allowed for the identification of a full-length functional glucuronokinase in Arabidopsis thaliana [PMID 19951951]. The last step of the pathway is catalyzed by enzymes with UDP-glucuronate pyrophosphate activity. One enzyme partially purified from barley seedlings was shown to catalyze the conversion of GlcA 1-phosphate into UDP-GlcA [PMID 5570433]. The study of this enzyme suggested that the production of UDP-GlcA from myo-inositol might be the predominant route in young barley seedlings. A second enzyme isolated from pea sprouts was also shown to catalyze this reaction. Interestingly, this enzyme was able to convert a wide range of monosaccharides 1-phosphate to their activated UDP-sugar form. This enzyme was postulated to be involved in the formation of UDP-sugars at the end of salvage pathways in higher plants [PMID 15326166].

Steps:
1. dioxygen + myo-inositol => aldehydo-D-glucuronate + H+ + H2O (EC 1.13.99.1; MYO-INOSITOL-OXYGENASE-RXN)
   enzyme: myo-inositol oxygenase, encoded by MIOX1 (AT1G14520); evidence: PMID 15660207. Note: Although it has sequence similarities with the MIOX4, the activity of the product of Arabidopsis MIOX1 gene has not been experimentally confirmed. Nevertheless, it was shown that the cell wall of Arabidopsis ΔMIOX1 mutant plants was deficient in inositol pathway-derived monosaccharides, therefore supporting the involvement of MIOX1 in conversion of myo-inositol into glucuronate [PMID 15660207].The Arabidopsis gene MIOX1 belongs to the family of myo-inositol oxygenases.
   enzyme: inositol oxygenase, encoded by AT5G56640
   enzyme: myo-inositol oxygenase, encoded by MIOX2 (AT2G19800); evidence: PMID 15660207. Note: Although it has sequence similarities with the MIOX4, the activity of the product of Arabidopsis MIOX2 gene has not been experimentally confirmed. Nevertheless, it was shown that the cell wall of Arabidopsis ΔMIOX2 mutant plants was deficient in inositol pathway-derived monosaccharides, therefore supporting the involvement of MIOX2 in conversion of myo-inositol into glucuronate [PMID 15660207].The Arabidopsis gene MIOX2 belongs to the family of myo-inositol oxygenases.
   enzyme: myo-inositol oxygenase, encoded by MIOX4 (AT4G26260); evidence: PMID 14976233, 15660207. Note: The activity of the product of Arabidopsis MIOX4 gene was studied by heterologous expression in E.coli. The product was shown to have myo-inositol oxigenase activity. This enzyme uses molecular oxygen to catalyze the oxygenative cleavage of myo-inositol to glucuronate, which makes the overall reaction thermodynamically irreversible [PMID 15660207]. Overexpression of the MIOX4 gene in transgenic Arabidopsis plants leads to elevated levels of ascorbic acid, suggesting that this gene may be involved in vitamin C biosynthesis in plants rather than UDP-sugar biosynthesis (UDP-α-D-glucuronate biosynthesis (from myo-inositol), see [PMID 14976233]).
2. aldehydo-D-glucuronate <=> D-glucopyranuronate (RXN-14693; spontaneous)
3. D-glucopyranuronate + ATP => α-D-glucuronate 1-phosphate + ADP + H+ (EC 2.7.1.43; GLUCURONOKINASE-RXN)
   enzyme: glucuronokinase, encoded by GlcAK (AT3G01640); evidence: PMID 19951951. Note: GlcAK contributes to the generation of UDP-glucuronate, an important metabolite in sugar interconversion pathways and a vital component of cell wall biosynthesis pathways [PMID 19951951]. GlcAK belongs to the GHMP kinase family (for (Galacto- (EC 2.7.1.6), Homoserine (EC 2.7.1.39), Mevalonate (EC 2.7.1.36), and Phosphomevalonate (EC 2.7.4.2) kinases). Despite its membership in this protein superfamily, it is a novel sugar-1-kinase [PMID 19951951]. However, it appears to be conserved throughout the plant kingdom with putative homologs in lower plants, such as the moss Physcomitrella patens, in some algae and bacteria, and even in some lower animals [PMID 19951951]. Several different in vitro assays were used to confirm the enzymatic activity of this protein. It was highly selective in its use of D-glucoronate as a substrate and it did not phosphorylate D-glucose, D-xylose, L-arabinose, D-galactose, or D-galacturonic acid in vitro [PMID 19951951]. Similarly, GlcAK showed a strict preference for ATP and did not utilize any other nucleotide di- or triphosphate as a donor in the enzymatic assays [PMID 19951951]. GlcAK used Mg2+ as a co-factor, but it could also work with other divalent ions such as Co2+ and Mn2+ [PMID 19951951]. The enzyme exhibited Michaelis-Menten kinetics in GlcA substrate saturation experiments, but, it showed a sigmoidal curve when tested with ATP. The latter result is typically indicative of allosteric enzymes with positive substrate cooperativity [PMID 19951951]. Although the subcellular localization of the protein has not been determined, the iPSORT software does not predict the presence of any transmembrane domains or transit peptides indicating that the protein is likely to be cytosolic [PMID 19951951]. Gene expression data indicate that GlcAK transcript abundance patterns roughly coincide with those of upstream and downstream genes in the UDP-D-glucuronate biosynthesis (from myo-inositol) pathway and they all peak in the pollen [PMID 19951951]. A similar protein has been identified in Arabidopsis, (At5g14470), but the gene sequence predicted for it in TAIR9 encodes a truncated protein [PMID 19951951].
   enzyme: glucuronokinase, encoded by AT5G14470
4. H+ + α-D-glucuronate 1-phosphate + UTP <=> UDP-α-D-glucuronate + pyrophosphate (EC 2.7.7.44; 2.7.7.44-RXN)
   enzyme: glucuronate-1-phosphate uridylyltransferase, encoded by AT5G52560; evidence: PMID 16757173, 19509290. Note: USP is a UDP-sugar pyrophosphorylase with a broad substrate specificity [PMID 16757173, 17341835]. Therefore it is likely to participate in several related nucleotide sugar salvage pathways. It may also contribute to the de novo biosynthesis of UDP-GlcA via the UDP-α-D-glucuronate biosynthesis (from myo-inositol) pathway [PMID 16757173]. In one study, it was shown to have a preference for α-D-glucuronate 1-phosphate in the forward direction and UDP-α-D-glucuronate in the reverse direction in vitro. The enzyme also had a strict preference for UTP as a nucleotide donor and required Mn2+ or Mg2+ but did not function with Ca2+ [PMID 16757173]. There is some disagreement about whether the enzyme acts on β-L-arabinose 1-phosphate and α-D-xylose 1-phosphate at physiologically relevant levels [PMID 16757173, 17341835]. There was also no direct characterization of the ability of USP to act on α-D-galacturonate 1-phosphate (GalA-1-P), however, if purified recombinant USP is added to a reaction mixture containing the products of GalAK, including GalA-1-P, then UDP-α-D-galacturonate is formed [PMID 19509290]. Expression analysis indicates that USP transcripts are present in Arabidopsis seedlings, rosettes, and inflorescences and UDP-glucuronate pyrophosphorylase activity can also be detected in these organs and tissues although it cannot be conclusively attributed to USP [PMID 16757173].

Genes (7): MIOX1, MIOX5, MIOX2, MIOX4, GLCAK, AT5G14470, USP
